One subsystem of Published model iJS747, a genome-scale metabolic model of Geobacter sulfurreducens PCA: 65 reactions and 68 genes.
The model file names no subsystems; reactions are grouped by the subsystem or pathway that their identifiers have in BiGG, VMH, KEGG or MetaCyc, so a group may be only a fragment of its pathway.

reaction | equation | compartment | EC | gene rule | PMID
Adenosyl cobainamide GTP transferase | adcobap + gtp + h → adgcoba + ppi | cytoplasm | 2.7.7.62 | GSU3010 | -
acyl-carrier protein synthase | apoACP + coa → ACP + h + pap | cytoplasm | 2.7.8.7 | GSU1803 | -
4-amino-4-deoxychorismate synthase | chor + gln-L → 4adcho + glu-L | cytoplasm | 2.6.1.85 | GSU0523 | -
4-aminobenzoate synthase | 4adcho → 4abz + h + pyr | cytoplasm | 4.1.3.38 | GSU0523 | -
1-deoxy-D-xylulose 5-phosphate synthase | g3p + h + pyr → co2 + dxyl5p | cytoplasm | 2.2.1.7 | GSU1764 or GSU0686 | -
Pyridoxine 5'-phosphate synthase | dxyl5p + nad + phthr → co2 + 2 h2o + h + nadh + pdx5p + pi | cytoplasm | - | GSU1804 | -
dihydrofolate synthase | atp + dhpt + glu-L → adp + dhf + h + pi | cytoplasm | 6.3.2.12, 6.3.2.17 | GSU2368 | -
dihydrofolate reductase | dhf + h + nadph ⇌ nadp + thf | cytoplasm | 1.5.1.3 | GSU0571 | -
Glutamyl-tRNA synthetase | atp + glu-L + trnaglu → amp + glutrna + ppi | cytoplasm | 6.1.1, 6.1.1.17, 6.1.1.24 | GSU1329 or GSU1219 | -
glutamyl-tRNA reductase | glutrna + h + nadph → glu1sa + nadp + trnaglu | cytoplasm | 1.2.1.70 | GSU3284 | -
glutamate-1-semialdehyde aminotransferase | glu1sa ⇌ 5aop | cytoplasm | 5.4.3.8 | GSU0337 | -
porphobilinogen synthase | 2 5aop → 2 h2o + h + ppbng | cytoplasm | 4.2.1.24 | GSU0135 | -
hydroxymethylbilane synthase | h2o + 4 ppbng → hmbil + 4 nh4 | cytoplasm | 2.5.1.61, 4.3.1.8 | GSU3285 | -
uroporphyrinogen-III synthase | hmbil → h2o + uppg3 | cytoplasm | 4.2.1.75 | GSU3286 | -
uroporphyrinogen methyltransferase | 2 amet + uppg3 → 2 ahcys + 2 h + shcl | cytoplasm | 2.1.1.107 | GSU3286 | -
uroporphyrinogen decarboxylase (uroporphyrinogen III) | 4 h + uppg3 → 4 co2 + cpppg3 | cytoplasm | 4.1.1.37 | GSU2386 or GSU3453 | -
S-adenosylmethione:2-demethylmenaquinone methyltransferase | 2dmmq8 + amet → ahcys + h + mqn8 | cytoplasm | - | GSU0867 | -
aspartate 1-decarboxylase | asp-L + h → ala-B + co2 | cytoplasm | 4.1.1.11, 4.1.1.15 | GSU1707 | -
pantothenate synthase | ala-B + atp + pant-R → amp + h + pnto-R + ppi | cytoplasm | 6.3.2.1 | GSU1706 | -
pantothenate kinase | atp + pnto-R → 4ppan + adp + h | cytoplasm | 2.7.1.33 | - | -
Cobinamide adenyltransferase | atp + cbi + h2o ⇌ adcoba + pi + ppi | cytoplasm | 2.5.1.17 | GSU1577 | -
cob(I)alamin adenosyltransferase | atp + cbl1 + h2o ⇌ cobamcoa + pi + ppi | cytoplasm | 2.5.1.17 | GSU1577 | -
6-carboxyhexanoate-CoA ligase | atp + coa + pime → amp + pmcoa + ppi | cytoplasm | 6.2.1.14 | GSU2628 or GSU2627 | -
precorrin-2 C20-methyltransferase | amet + copre2 → ahcys + copre3 + h | cytoplasm | 2.1.1.151 | GSU2995 | -
precorrin-3B C17-methyltransferase | amet + copre3 + h → ahcys + copre4 | cytoplasm | 2.1.1.131 | GSU2992 or GSU2993 | -
precorrin-6A reductase | copre6 + h + nadph → codhpre6 + nadp | cytoplasm | 1.3.1.54 | - | -
3,4-Dihydroxy-2-butanone-4-phosphate synthase | ru5p-D → db4p + for + h | cytoplasm | 4.1.99.12 | GSU1690 | -
riboflavin synthase | 4r5au + db4p → dmlz + 2 h2o + pi | cytoplasm | 2.5.1.78, 2.5.1.9 | GSU1689 and GSU1691 | -
riboflavin synthase | 2 dmlz → 4r5au + ribflv | cytoplasm | 2.5.1.9 | GSU1689 and GSU1691 | -
riboflavin kinase | atp + ribflv → adp + fmn + h | cytoplasm | 2.7.1.26 | GSU1487 | -
FMN adenylyltransferase | atp + fmn + h → fad + ppi | cytoplasm | 2.7.7.2 | GSU1487 | -
dethiobiotin synthase | atp + co2 + dann → adp + dtbt + 3 h + pi | cytoplasm | 6.3.3.3 | GSU0885 or GSU1681 or GSU1583 | -
diaminohydroxyphosphoribosylaminopyrimidine deaminase | 25dhpp + h2o + h → 5apru + nh4 | cytoplasm | 3.5.4.26 | GSU1688 | -
5-amino-6-(5-phosphoribosylamino)uracil reductase | 5apru + h + nadph → 5aprbu + nadp | cytoplasm | 1.1.1.193 | GSU1688 | -
1-hydroxy-2-methyl-2-(E)-butenyl 4-diphosphate reductase (dmpp) | h2mb4p + h + nadh → dmpp + h2o + nad | cytoplasm | 1.17.1.2 | GSU2604 | -
dimethylallyltranstransferase | dmpp + ipdp → grdp + ppi | cytoplasm | 2.5.1.1 | GSU1765 | -
geranyltranstransferase | grdp + ipdp → frdp + ppi | cytoplasm | 2.5.1.10 | GSU1765 | -
Heme O synthase | frdp + h2o + pheme → h + hemeO + ppi | cytoplasm | 2.5.1.- | GSU0223 | -
dephospho-CoA kinase | atp + dpcoa → adp + coa + h | cytoplasm | 2.7.1.24 | GSU0513 | -
GTP diphosphokinase | atp + gtp → amp + gdptp + h | cytoplasm | 2.7.6.5 | GSU2236 | -
4-hydroxybenzoate octaprenyltransferase | 4hbz + octdp → 3ophb + ppi | cytoplasm | 2.5.1.39 | GSU1502 or GSU0439 | -
3-octaprenyl-4-hydroxybenzoate carboxy-lyase | 3ophb + h → 2oph + co2 | cytoplasm | 4.1.1.98 | GSU0437 or GSU0440 or GSU2004 | -
2-Octaprenylphenol hydroxylase | 2oph + 0.5 o2 → 2ohph | cytoplasm | - | GSU1088 | -
hydroxymethylpyrimidine kinase (ATP) | 4ahmmp + atp → 4ampm + adp + h | cytoplasm | 2.7.1.49 | GSU0605 | -
phosphomethylpyrimidine kinase | 4ampm + atp → 2mahmp + adp | cytoplasm | 2.7.4.7 | GSU0605 | -
thiamine-phosphate diphosphorylase | 2mahmp + 4mpetz + h → ppi + thmmp | cytoplasm | 2.5.1.3 | GSU0587 | -
thiamine-phosphate kinase | atp + thmmp → adp + thmpp | cytoplasm | 2.7.4.16 | GSU3194 | -
isochorismatase | h2o + ichor → 23ddhb + pyr | cytoplasm | 3.3.2.1 | GSU0569 or GSU1002 | -
1-hydroxy-2-methyl-2-(E)-butenyl 4-diphosphate reductase (ipdp) | h2mb4p + h + nadh → h2o + ipdp + nad | cytoplasm | 1.17.1.2 | GSU2604 | -
2-C-methyl-D-erythritol 4-phosphate cytidylyltransferase | 2me4p + ctp + h → 4c2me + ppi | cytoplasm | 2.7.7.60 | GSU3368 | -
4-(cytidine 5'-diphospho)-2-C-methyl-D-erythritol kinase | 4c2me + atp → 2p4c2me + adp + h | cytoplasm | 2.7.1.148 | GSU0660 | -
2-C-methyl-D-erythritol 2,4-cyclodiphosphate synthase | 2p4c2me → 2mecdp + cmp | cytoplasm | 4.6.1.12 | GSU3367 | -
3-methyl-2-oxobutanoate hydroxymethyltransferase | 3mob + h2o + mlthf → 2dhp + thf | cytoplasm | 2.1.2.11 | GSU1705 | -
2-dehydropantoate 2-reductase | 2dhp + h + nadph → nadp + pant-R | cytoplasm | 1.1.1.169 | GSU2683 | -
NAD kinase | atp + nad → adp + h + nadp | cytoplasm | 2.7.1.23 | GSU2065 | -
NAD synthase (nh4) | atp + dnad + nh4 → amp + h + nad + ppi | cytoplasm | 6.3.1.5, 6.3.5.1 | GSU0651 and GSU0652 | -
nicotinamidase | h2o + ncam → nac + nh4 | cytoplasm | 3.5.1.19 | GSU2290 | -
nicotinic acid mononucleotide pyrophosphorylase | atp + h2o + nac + prpp → adp + nicrnt + pi + ppi | cytoplasm | 6.3.4.21 | GSU2289 | -
nicotinate-nucleotide-dimethylbenzimidazole phosphoribosyltransferase | dmbzid + nicrnt → 5prdmbz + h + nac | cytoplasm | 2.4.2.21 | GSU3009 | -
phosphopantothenoylcysteine decarboxylase | 4ppcys + h → co2 + pan4p | cytoplasm | 4.1.1.36 | GSU1124 | -
protoporphyrinogen oxidase | 1.5 o2 + pppg9 → 3 h2o + ppp9 | cytoplasm | 1.3.3.4 | GSU0012 | -
Heme B synthesis reaction | fe2 + ppp9 → h + pheme | cytoplasm | 4.99.1.1 | GSU3312 | -
quinolinate synthase | dhap + iasp → 2 h2o + pi + quln | cytoplasm | 2.5.1.72 | GSU0021 | -
nicotinate-nucleotide diphosphorylase (carboxylating) | 2 h + prpp + quln → co2 + nicrnt + ppi | cytoplasm | 2.4.2.19 | GSU2963 or GSU1936 | -
sirohydrochlorin ferrochetalase | fe2 + srch → 2 h + sheme | cytoplasm | 4.99.1.4 | GSU3282 | -

Genes: GSU3010, GSU1803, GSU0523, GSU0867, GSU1688, GSU1707, GSU1577, GSU0660, GSU2628, GSU2627, GSU2995, GSU2992, GSU2993, GSU1690, GSU0885, GSU1681, GSU1583, GSU0571, GSU2368, GSU1765, GSU2604, GSU0513, GSU2683, GSU1764, GSU0686, GSU3312, GSU1487, GSU0337, GSU3284, GSU1329, GSU1219, GSU2236, GSU1502, GSU0439, GSU0223, GSU3285, GSU0605, GSU0569, GSU1002, GSU3367, GSU3368, GSU1705, GSU2065, GSU0651, GSU0652, GSU2289, GSU2290, GSU3009, GSU2963, GSU1936, GSU0437, GSU0440, GSU2004, GSU1088, GSU1706, GSU1804, GSU0135, GSU1124, GSU0012, GSU0021, GSU1689, GSU1691, GSU3282, GSU3194, GSU0587, GSU3286, GSU2386, GSU3453

Subsystem: Cofactor and Prosthetic Group Biosynthesis